Candidate Homo sapiens genes, from OCR of the figure and alias matching: IL15, IL18, TNF, MYD88, TLR4, NFKB1, IL17A, IL37, IL23A

Caption: Proposed mechanism of immune dysregulation in diabetes-related liver fibrosis. This figure summarizes key immune cells, cytokines, and related pathways (TLR4/MYD88/NF-κB and IL-17/IL-23 axis) implicated in the progression of MAFLD/NAFLD, particularly MASH/NASH with fibrosis. Diabetes-induced ROS and AGEs drive steatosis, inflammation, and hepatocyte ballooning, promoting fibrosis which may be regulated by monocytes/macrophages and T cells [22,23,24,25,26,27,28,29,30,31,32,33,34]. Created with BioRender.com
Paper: Alterations in Immune Cell Profiles in the Liver in Diabetes Mellitus: A Systematic Review. Wanying Du, et al. Int J Mol Sci. 2025 May;26(9). PMC12071842, F3
Pathway figure: Immune dysregulation in diabetes-related liver fibrosis
